Organism: Mus musculus
Source: CORUM
Cell line: brain
Purification: affinity chromatography technologies
Reference: PMID 24668814

Subunits (2):
- Kif5c (kinesin family member 5C): Kinesin heavy chain isoform 5C
- Zfyve27 (zinc finger, FYVE domain containing 27): Protrudin

Complex: Spg33-Kif5c complex
Protrudin is an integral membrane protein that regulates polarized vesicular trafficking in neurons. It possesses a hairpin domain and interacts with HSP-related proteins including myelin proteolipid protein 1 (SPG2), atlastin-1 (SPG3A), REEP1 (SPG31), REEP5 (similar to REEP1), Kif5A (SPG10), Kif5B, Kif5C, andreticulon 1, 3, and 4 (similar to reticulon 2, SPG12). Membrane topology analysis indicated that one of three hydrophobic segments of protrudin forms a hydrophobic hairpin domain similar to those of other SPG proteins. Protrudin was found to localize predominantly to the tubular endoplasmic reticulum (ER), and forced expression of protrudin promoted the formation and stabilization of the tubular ER network. Protrudin facilitates the interaction of Kif5 with Rab11, VAP family proteins, Surf4, and reticulon proteins, suggesting that it serves as an adaptor protein and that the protrudin-Kif5 complex contributes to the transport of these proteins in neurons.
Synonyms: Zfyve27-Kif5c complex; Protrudin-Nkhc2 complex
Functions: endoplasmic reticulum; endoplasmic reticulum tubular network assembly; endoplasmic reticulum tubular network maintenance; vesicle-mediated transport
Disease: The protrudin gene (ZFYVE27) is mutated in a subset of human individuals with hereditary spastic paraplegia (HSP), and protrudin is therefore also referred to as spastic paraplegia 33 (SPG33). It is suggested that protrudin contributes to the regulation of ER morphology and function, and that its deregulation by mutation is a causative defect in HSP.
